Pathway figure: Dysregulation of histone methylation modifiers in IDH1-mutant U-87 cells
Paper: The Identification
by Shotgun Proteomics with High-Resolution
Tandem Mass-Spectrometry of Histone Isoforms’ Hypermethylation
Phenotype as a Hallmark Characteristic of Human-IDH-Mutant High-Grade
Gliomas: Epigenetic Applications for Genotoxicity-Based Biomarkers
and Cancer Therapy Targets. Kaouthar Louati, et al. J Proteome Res. 2025 Jul 18;24(9). PMC12418497, F8
Text mining of the figure suggests these Homo sapiens genes: IDH1, EZH2, SMYD2, ME3, KDM6A, CDH1, GSK3B, CTNNB1

Caption: Dysregulation of histone methylation modifiers in IDH1-mutant U-87 cells: The upregulation of HMTs and the downregulation of HDMs result in transcriptional repression and knockdown in the expression levels of downstream target genes: silencing of epithelial genes and tumor suppressor genes for the activation of downstream effectors and signaling pathways related to cancer progression and growth. Specific inhibitors of EZH2 and SMYD2 may serve as valuable therapeutic strategies for the treatment of IDH-mutated gliomas. HMTs: histone methyltransferases; HDMs: histone demethylases; EZH2: enhancer of zeste homologue 2; KDMs: lysine demethylases; SMYD3: lysine methyltransferase; EMT: epithelial–mesenchymal transition
